Pathway figure: Lipid signaling pathways during oocyte maturation
Paper: Role of Lipid Metabolism and Signaling in Mammalian Oocyte Maturation, Quality, and Acquisition of Competence. Ranjha Khan, et al. Front Cell Dev Biol. 2021;9:639704. PMC7973101, F2
Candidate Mus musculus genes, from OCR of the figure and alias matching: Cyp19a1, Star, Apk

Caption: Lipid signaling pathways during oocyte maturation. The flow chart representative diagram explaining the various signaling events occurs during mammalian oocyte maturation. Briefly, luteinizing hormone (LH) through its receptor luteinizing hormone receptor (LHR) stimulates the entry of arachidonic acid in theca cells (TCs) in the form of high density lipoprotein (HDL). Then HSL is activated through cAMP/PKA pathways, and initiates the release of cholesterol from lipid droplets. In the mitochondria, cholesterol molecules are converted into pregnenolone by action of steroidogenic acute regulatory protein (StAR). Furthermore, COX pathway is triggered inside the granulosa cells (GCs) via FSH stimulation which initiates the expression of aromatase and converts testosterone (T) into estradiol (E2). Estradiol further stimulates various pathways in the oocytes which safeguard the degradation of cAMP and concurrent inhibition of maturation-promoting factor (MPF). On the other hand, activation of progesterone (P4) signaling causes inhibition of cAMP production by blocking adenylate cyclase (AC) activity which results in MPF activation and GVBD.
